Category: CALHM
Organism: Homo sapiens
Source: UniProt family, family

Members (6):
1. CALHM1, CALHM2, CALHM3, CALHM4, CALHM5, CALHM6